L-arginine biosynthesis in Brucella suis biovar 1 (strain 1330)

Class: Amino-acid biosynthesis

Sub-pathway: L-ornithine and N-acetyl-L-glutamate from L-glutamate and N(2)-acetyl-L-ornithine (cyclic)
Step 1 of 1: Arginine biosynthesis bifunctional protein ArgJ, gene argJ (BR1941), UniProt Q8FYE2, EC 2.3.1.35, 2.3.1.1
  N(2)-acetyl-L-ornithine + L-glutamate = N-acetyl-L-glutamate + L-ornithine [RHEA:15349]
  L-glutamate + acetyl-CoA = N-acetyl-L-glutamate + CoA + H(+) [RHEA:24292]
  Location: Cytoplasm
  Function: Catalyzes two activities which are involved in the cyclic version of arginine biosynthesis: the synthesis of N-acetylglutamate from glutamate and acetyl-CoA as the acetyl donor, and of ornithine by transacetylation between N(2)-acetylornithine and glutamate.
  Evidence for the pathway: by sequence model

Sub-pathway: N(2)-acetyl-L-ornithine from L-glutamate
Step 1 of 4: Arginine biosynthesis bifunctional protein ArgJ, gene argJ (BR1941), UniProt Q8FYE2, EC 2.3.1.35, 2.3.1.1
  N(2)-acetyl-L-ornithine + L-glutamate = N-acetyl-L-glutamate + L-ornithine [RHEA:15349]
  L-glutamate + acetyl-CoA = N-acetyl-L-glutamate + CoA + H(+) [RHEA:24292]
  Location: Cytoplasm
  Evidence for the pathway: by sequence model
Step 2 of 4: Acetylglutamate kinase, gene argB (BRA1025), UniProt P59296, EC 2.7.2.8
  N-acetyl-L-glutamate + ATP = N-acetyl-L-glutamyl 5-phosphate + ADP [RHEA:14629]
  Location: Cytoplasm
  Function: Catalyzes the ATP-dependent phosphorylation of N-acetyl-L-glutamate.
  Evidence for the pathway: by sequence model
Step 3 of 4: N-acetyl-gamma-glutamyl-phosphate reductase, gene argC (BR0788), UniProt P59314, EC 1.2.1.38
  N-acetyl-L-glutamate 5-semialdehyde + phosphate + NADP(+) = N-acetyl-L-glutamyl 5-phosphate + NADPH + H(+) [RHEA:21588]
  Location: Cytoplasm
  Evidence for the pathway: by sequence model
Step 4 of 4: Acetylornithine aminotransferase, gene argD (BR0301), UniProt P63567, EC 2.6.1.11
  N(2)-acetyl-L-ornithine + 2-oxoglutarate = N-acetyl-L-glutamate 5-semialdehyde + L-glutamate [RHEA:18049]
  Cofactors: pyridoxal 5'-phosphate
  Location: Cytoplasm
  Evidence for the pathway: by sequence model

Sub-pathway: carbamoyl phosphate from bicarbonate
Step 1 of 1: Carbamoyl phosphate synthase small chain, gene carA (BR1483), UniProt Q8FZJ8, EC 6.3.5.5
  hydrogencarbonate + L-glutamine + 2 ATP + H2O = carbamoyl phosphate + L-glutamate + 2 ADP + phosphate + 2 H(+) [RHEA:18633]
  L-glutamine + H2O = L-glutamate + NH4(+) [RHEA:15889]
  Evidence for the pathway: by sequence model
Step 1 of 1: Carbamoyl phosphate synthase large chain, gene carB (BR1488), UniProt Q8FZJ3, EC 6.3.4.16, 6.3.5.5
  hydrogencarbonate + L-glutamine + 2 ATP + H2O = carbamoyl phosphate + L-glutamate + 2 ADP + phosphate + 2 H(+) [RHEA:18633]
  hydrogencarbonate + NH4(+) + 2 ATP = carbamoyl phosphate + 2 ADP + phosphate + 2 H(+) [RHEA:18029]
  Cofactors: Mg(2+), Mn(2+)
  Function: Large subunit of the glutamine-dependent carbamoyl phosphate synthetase (CPSase). CPSase catalyzes the formation of carbamoyl phosphate from the ammonia moiety of glutamine, carbonate, and phosphate donated by ATP, constituting the first step of 2 biosynthetic pathways, one leading to arginine and/or urea and the other to pyrimidine nucleotides. The large subunit (synthetase) binds the substrates ammonia (free or transferred from glutamine from the small subunit), hydrogencarbonate and ATP and carries out an ATP-coupled ligase reaction, activating hydrogencarbonate by forming carboxy phosphate which reacts with ammonia to form carbamoyl phosphate.
  Evidence for the pathway: by sequence model

Sub-pathway: L-arginine from L-ornithine and carbamoyl phosphate
Step 1 of 3: Ornithine carbamoyltransferase, gene argF (BR0302), UniProt Q8G2L7, EC 2.1.3.3
  carbamoyl phosphate + L-ornithine = L-citrulline + phosphate + H(+) [RHEA:19513]
  Location: Cytoplasm
  Evidence for the pathway: by sequence model
Step 2 of 3: Argininosuccinate synthase, gene argG (BR0074), UniProt Q8G376, EC 6.3.4.5
  L-citrulline + L-aspartate + ATP = 2-(N(omega)-L-arginino)succinate + AMP + diphosphate + H(+) [RHEA:10932]
  Location: Cytoplasm
  Evidence for the pathway: by sequence model
Step 3 of 3: Argininosuccinate lyase, gene argH (BR1981), UniProt Q8FYA4, EC 4.3.2.1
  2-(N(omega)-L-arginino)succinate = fumarate + L-arginine [RHEA:24020]
  Location: Cytoplasm
  Evidence for the pathway: by sequence model
